Pathway figure: Metabolite Profiling Reveals Distinct Modulation of Complex Metabolic Networks in Non-Pigmented, Black, and Red Rice (Oryza sativa L.) Cultivars
Paper: Metabolite Profiling Reveals Distinct Modulation of Complex Metabolic Networks in Non-Pigmented, Black, and Red Rice (Oryza sativa L.) Cultivars. Tae Jin Kim, et al. Metabolites. 2021 Jun;11(6):367. PMC8230048, F5

Caption: Metabolic pathway diagrams visualized by PathVisio 3. Detailed metabolic pathway diagrams of amino acids, organic acids, sugars, phenylpropanoids, and fatty acids (A); terpenoids and volatiles (B). The expression data consist of log2-transformed fold change (FC) values (log2FC). A log2FC value range is −1 < log2FC < 1. If log2FC value is higher than zero (indicated in red), metabolite content is higher in black rice than in red rice. If log2FC value is less than zero (indicated in green), metabolite content is higher in red rice than in black rice. If log2FC value is zero (indicated in white), metabolite content is identical in black and red rice. (BR: Black Rice, RR: Red Rice).
